MNXR200452: reaction in the MetaNetX namespace

Reaction: CMP + LS-tetrasaccharide b + H(+) = CMP-N-acetyl-beta-neuraminate + beta-D-Gal-(1->3)-beta-D-GlcNAc-(1->3)-beta-D-Gal-(1->4)-D-Glc
Mass and charge balanced.
Compounds:
- CMP (MNXM1103302; chebi:60377), C9H12N3O8P, charge -2, SMILES NC1=NC(=O)N([C@@H]2O[C@H](COP(=O)([O-])[O-])[C@@H](O)[C@H]2O)C=C1
- LS-tetrasaccharide b (MNXM1560092; metacycM:CPD-26517), C37H61N2O29, charge -1, SMILES CC(=O)N[C@H]1[C@H](O[C@H]2[C@@H](O)[C@@H](CO)O[C@@H](O[C@H]3[C@H](O)[C@@H](O)C(O)O[C@@H]3CO)[C@@H]2O)O[C@H](CO[C@@]2(C(=O)[O-])C[C@H](O)[C@@H](NC(C)=O)[C@H]([C@H](O)[C@H](O)CO)O2)[C@@H](O)[C@@H]1O[C@@H]1O[C@H](CO)[C@H](O)[C@H](O)[C@H]1O
- H(+) (MNXM1; mnx:PROTON), H, charge 1, SMILES [H+]
- CMP-N-acetyl-beta-neuraminate (MNXM1103953; chebi:57812), C20H29N4O16P, charge -2, SMILES CC(=O)N[C@H]1[C@H]([C@H](O)[C@H](O)CO)O[C@](OP(=O)([O-])OC[C@H]2O[C@@H](N3C=CC(N)=NC3=O)[C@H](O)[C@@H]2O)(C(=O)[O-])C[C@@H]1O
- beta-D-Gal-(1->3)-beta-D-GlcNAc-(1->3)-beta-D-Gal-(1->4)-D-Glc (MNXM733643; chebi:30248), C26H45NO21, charge 0, SMILES CC(=O)N[C@H]1[C@H](O[C@H]2[C@@H](O)[C@@H](CO)O[C@@H](O[C@H]3[C@H](O)[C@@H](O)C(O)O[C@@H]3CO)[C@@H]2O)O[C@H](CO)[C@@H](O)[C@@H]1O[C@@H]1O[C@H](CO)[C@H](O)[C@H](O)[C@H]1O
EC numbers: 2.4.1

The same reaction in each source database:
- MetaCyc RXN-23988: CMP-N-acetyl-beta-neuraminate + lacto-N-tetraose => LS-tetrasaccharide b + CMP + H+
